RHEA:22428: isopenicillin-N synthase

Enzyme classification: EC 1.21.3.1, isopenicillin-N synthase
Equation: N-[(5S)-5-amino-5-carboxypentanoyl]-L-cysteinyl-D-valine + O2 = isopenicillin N + 2 H2O
Left side:
- N-[(5S)-5-amino-5-carboxypentanoyl]-L-cysteinyl-D-valine [N-[(5S)-5-ammonio-5-carboxylatopentanoyl]-L-cysteinyl-D-valinate]: CHEBI:58572; formula C14H24N3O6S, charge -1; SMILES CC(C)[C@@H](NC(=O)[C@H](CS)NC(=O)CCC[C@H]([NH3+])C(=O)[O-])C(=O)[O-]
- O2 [dioxygen]: CHEBI:15379; formula O2, charge 0; SMILES O=O
Right side:
- isopenicillin N [isopenicillin N(1−)]: CHEBI:58399; formula C14H20N3O6S, charge -1; SMILES CC1(C)S[C@@H]2[C@H](NC(=O)CCC[C@H]([NH3+])C(=O)[O-])C(=O)N2[C@H]1C(=O)[O-]
- 2 x H2O [water]: CHEBI:15377; formula H2O, charge 0; SMILES O
Reaction SMILES (left to right): CC(C)[C@@H](NC(=O)[C@H](CS)NC(=O)CCC[C@H]([NH3+])C(=O)[O-])C(=O)[O-].O=O>>[H][C@]12SC(C)(C)[C@H](C(=O)[O-])N1C(=O)[C@H]2NC(=O)CCC[C@H]([NH3+])C(=O)[O-].[H]O[H].[H]O[H]
Status: approved, chemically balanced.
Gene Ontology function: GO:0016216 isopenicillin-N synthase activity
Cross-references: MetaCyc 1.21.3.1-RXN; M-CSA M0145; KEGG R04872

Enzymes curated in Swiss-Prot (12 proteins, 12 organisms):
- Aspergillus nidulans (strain FGSC A4 / ATCC 38163 / CBS 112.46 / NRRL 194 / M139) (Emericella nidulans): ipnA, Isopenicillin N synthase (P05326; physiological direction left-to-right; experimental; PMID:11755401, PMID:28703303, PMID:3319778)
- Hapsidospora chrysogena (Acremonium chrysogenum): PCBC, Isopenicillin N synthase (P05189; physiological direction left-to-right; experimental; PMID:3839755, PMID:3903520, PMID:8076799, PMID:8557701, PMID:9418249, PMID:9530516, PMID:9703965, PMID:9826554, PMID:9841222)
- Penicillium chrysogenum (Penicillium notatum): ipnA, Isopenicillin N synthase (P08703; physiological direction left-to-right; experimental; PMID:1368505, PMID:1369045, PMID:1588566)
- Penicillium rubens (strain ATCC 28089 / DSM 1075 / NRRL 1951 / Wisconsin 54-1255) (Penicillium chrysogenum): ipnA, Isopenicillin N synthase (B6HLU0; physiological direction left-to-right; experimental; PMID:1368505, PMID:1369045, PMID:1588566)
- Amycolatopsis lactamdurans (Nocardia lactamdurans): pcbC, Isopenicillin N synthase (P27744)
- Flavobacterium sp. (strain SC 12,154): pcbC, Isopenicillin N synthase (P16020)
- Lysobacter lactamgenus: pcbC, Isopenicillin N synthase (Q48739)
- Streptantibioticus cattleyicolor (Streptomyces cattleya): pcbC, Isopenicillin N synthase (Q53932)
- Streptomyces clavuligerus: pcbC, Isopenicillin N synthase (P10621)
- Streptomyces griseus: pcbC, Isopenicillin N synthase (Q54243)
- Streptomyces jumonjinensis: pcbC, Isopenicillin N synthase (P18286)
- Streptomyces microflavus (Streptomyces lipmanii): pcbC, Isopenicillin N synthase (P12438)

Literature: PMID:10537113, PMID:11755401, PMID:9194566
